MNXR188896: trehalose dimycolate synthesis

Reaction: alpha,alpha-trehalose + Keto mycolate (1 cyclopropanated rings) + mycolate = Trehalose dimycolate (alpha mycolate + ketomycolate) + 2 H2O
Not balanced or not checked.
Compounds:
- alpha,alpha-trehalose (MNXM1364185; chebi:16551), C12H22O11, charge 0, SMILES OC[C@H]1O[C@H](O[C@H]2O[C@H](CO)[C@@H](O)[C@H](O)[C@H]2O)[C@H](O)[C@@H](O)[C@@H]1O
- Keto mycolate (1 cyclopropanated rings) (MNXM5196; biggM:mkmycolate)
- mycolate (MNXM62714; chebi:25436)
- Trehalose dimycolate (alpha mycolate + ketomycolate) (MNXM4123; biggM:tdm3)
- H2O (WATER; mnx:WATER), H2O, charge 0, SMILES [H]O[H]

The same reaction in each source database:
- BiGG TDMS3: 2 H2O H2O + Trehalose dimycolate (alpha mycolate + ketomycolate) = 2 H+ + Trehalose + Mycolate  (2 cyclopropanated rings) + Keto mycolate (1 cyclopropanated rings)
- ModelSEED rxn10697 (trehalose dimycolate synthesis): H+ + TRHL + keto mycolate (1 cyclopropanated rings) + mycolate (2 cyclopropanated rings) = 2 H2O + trehalose dimycolate (alpha mycolate+ketomycolate)
